EC 3.1.1.7: acetylcholinesterase (BRENDA) (part 16 of 17)

Mennillo, E.; Casu, V.; Tardelli, F.; De Marchi, L.; Freitas, R.; Pretti, C. Suitability of cholinesterase of polychaete Diopatra neapolitana as biomarker of exposure to pesticides In vitro characterization (2017), Comp. Biochem. Physiol. C, 191, 152-159 .
Organisms: Diopatra neapolitana
Substrates and products: acetylthiocholine + H2O -> thiocholine + acetate (acetylthiocholine iodide)
Inhibitors (-): 1,5-bis(4-allyldimethylammoniumphenyl)pentan-3-one dibromide (BW284c51); Aldicarb; Carbaryl; carbofuran; eserine; eserine hemisulfate; methomyl; tetra(monoisopropyl)diphosphotetramide (isoOMPA)
IC50: 0.00022 mM for Aldicarb (inhibition of acetylcholine esterase activity, pH 8.0, 25°C); 0.00031 mM for methomyl (inhibition of acetylcholine esterase activity, pH 8.0, 25°C); 0.00054 mM for eserine (inhibition of acetylthiocholine esterase activity, pH 8.0, 25°C); 0.00056 mM for carbofuran (inhibition of acetylcholine esterase activity, pH 8.0, 25°C); 0.00493 mM for Carbaryl (inhibition of acetylcholine esterase activity, pH 8.0, 25°C)
KM: substrate affinity (acetylthiocholine), kinetic parameters (Km and Vmax), Michaelis-Menten kinetic modeling; 0.1894 mM for acetylthiocholine (pH 8.0, 25°C)
Specific activity: 107.7 µmol/min/mg (substrate acetylthiocholine, pH 8.0, 25°C)
Source tissue: enzyme activity in whole body and different body segments (apical, intermediate, posterior), the rate of hydrolysis for acetyl- and propionylthiocholine is higher in the posterior segment than the apical/intermediate segments and whole body
Subunits: homotrimer (3 * 69000)
Molecular weight: 173000 Da (the enzyme activity of S9 from Diopatra neapolitana incubated with ATChI reveals a main reactive band of about 173 kDa and a minor faint band of about 69 kDa, native PAGE)
pH optimum: 8 (assay at)
Temperature optimum: 25-37 °C (the activity at 25°C is slightly higher compared to 37°C)

Lalut, J.; Santoni, G.; Karila, D.; Lecoutey, C.; Davis, A.; Nachon, F.; Silman, I.; Sussman, J.; Weik, M.; Maurice, T.; Dallemagne, P.; Rochais, C. Novel multitarget-directed ligands targeting acetylcholinesterase and sigma1 receptors as lead compounds for treatment of Alzheimers disease synthesis, evaluation, and structural characterization of their complexes with acetylcholinesterase (2018), Eur. J. Med. Chem., 162, 234-248 .
Organisms: Homo sapiens, Tetronarce californica
Protein: ACHE (P22303) [Homo sapiens]; ache (P04058) (i.e. Tetronarce californica) [Tetronarce californica]
Natural substrates and products: acetylcholine + H2O -> choline + acetate [Tetronarce californica, Homo sapiens]
Substrates and products: acetylthiocholine + H2O -> thiocholine + acetate (substrate is acetylthiocholine iodide, activity detection using 5,5'-dithio-bis(2-nitrobenzoic acid) colorimetric assay and measurement of the absorbance at 412 nm) [Tetronarce californica, Homo sapiens]
Inhibitors (-): 1-(1-benzyl-7-chloro-4-methoxy-indol-5-yl)-3-[1-(cyclohexylmethyl)-4-piperidyl]propan-1-one [Homo sapiens, Tetronarce californica]; 1-(1-benzylindol-5-yl)-3-[1-(cyclohexylmethyl)-4-piperidyl]propan-1-one [Homo sapiens, Tetronarce californica]; 1-(4-amino-3-chloro-5-iodo-phenyl)-3-[1-(cyclohexylmethyl)-4-piperidyl]propan-1-one [Homo sapiens]; 1-(4-amino-3-iodo-phenyl)-3-(1-benzyl-4-piperidyl)propan-1-one [Homo sapiens]; 1-(4-amino-3-iodo-phenyl)-3-(1-butyl-4-piperidyl)propan-1-one [Homo sapiens]; 1-(4-amino-3-iodo-phenyl)-3-[1-(cyclohexylmethyl)-4-piperidyl]propan-1-one [Homo sapiens]; 1-(4-amino-3-iodo-phenyl)-3-[1-(cyclopentylmethyl)-4-piperidyl]propan-1-one [Homo sapiens]; 1-(4-amino-5-chloro-2-methoxyphenyl)-3-(1-butyl-4-piperidinyl)-1-propanone (i.e. RS67333) [Homo sapiens, Tetronarce californica]; 1-(4-amino-5-chloro-3-iodo-2-methoxy-phenyl)-3-(1-benzyl-4-piperidyl)propan-1-one [Homo sapiens]; 1-(4-amino-5-chloro-3-iodo-2-methoxy-phenyl)-3-[1-(cyclohexylmethyl)-4-piperidyl] propan-1-one [Homo sapiens]; 1-(7-chloro-1H-indol-5-yl)-3-[1-(cyclohexylmethyl)-4-piperidyl]propan-1-one [Homo sapiens, Tetronarce californica]; 1-(7-chloro-4-methoxy-1-methyl-indol-5-yl)-3-[1-(cyclohexylmethyl)-4-piperidyl]propan-1-one [Homo sapiens, Tetronarce californica]; 1-(7-chloro-4-methoxy-1H-indol-5-yl)-3-[1-(cyclohexylmethyl)-4-piperidyl]propan-1-one [Homo sapiens, Tetronarce californica]; 1-[1-(benzenesulfonyl)-7-chloro-4-methoxy-indol-5-yl]-3-[1-(cyclohexylmethyl)-4-piperidyl]propan-1-one [Homo sapiens, Tetronarce californica]; 1-[7-chloro-2-(trimethylsilyl)-1H-inden-5-yl]-3-[1-(cyclohexylmethyl)piperidin-4-yl]propan-1-one [Homo sapiens]; 1-[7-chloro-4-methoxy-2-(trimethylsilyl)-1H-inden-5-yl]-3-[1-(cyclohexylmethyl)piperidin-4-yl]propan-1-one [Homo sapiens]; 3-(1-benzyl-4-piperidyl)-1-(1H-indol-5-yl)propan-1-one [Homo sapiens, Tetronarce californica]; 3-(1-benzyl-4-piperidyl)-1-(7-chloro-4-methoxy-1H-indol-5-yl)propan-1-one [Homo sapiens, Tetronarce californica]; 3-(1-benzyl-4-piperidyl)-1-(7-chloro-4-methoxy-2-trimethylsilyl-1H-indol-5-yl)propan-1-one [Homo sapiens, Tetronarce californica]; 3-(1-butyl-4-piperidyl)-1-(1H-indol-5-yl)propan-1-one [Homo sapiens, Tetronarce californica]; 3-(1-butylpiperidin-4-yl)-1-[2-(trimethylsilyl)-1H-inden-5-yl]propan-1-one [Homo sapiens]; 3-(1-phenoxypiperidin-4-yl)-1-[2-(trimethylsilyl)-1H-inden-5-yl]propan-1-one [Homo sapiens]; 3-[1-(cyclohexylmethyl)-4-piperidyl]-1-(1H-indol-5-yl)propan-1-one [Homo sapiens, Tetronarce californica]; 3-[1-(cyclohexylmethyl)-4-piperidyl]-1-(4-methoxy-1Hindol-5-yl)propan-1-one [Homo sapiens, Tetronarce californica]; 3-[1-(cyclohexylmethyl)piperidin-4-yl]-1-[2-(trimethylsilyl)-1H-inden-5-yl]propan-1-one [Homo sapiens]; 3-[1-(cyclopentylmethyl)-4-piperidyl]-1-(1H-indol-5-yl)propan-1-one [Homo sapiens, Tetronarce californica]; 3-[1-(cyclopentylmethyl)piperidin-4-yl]-1-[2-(trimethylsilyl)-1H-inden-5-yl]propan-1-one [Homo sapiens]; 4-amino-3-chloro-5-iodobenzoic acid [Homo sapiens]; 4-amino-3-iodobenzoic acid [Homo sapiens]; 4-amino-5-chloro-3-iodo-2-methoxybenzoic acid [Homo sapiens]; 4-methoxy-1H-indole-5-carboxylic acid [Homo sapiens]; donecopride (synthesized from donepezil and RS67333, shows a double mechanism of action and good bioavailability, docking into the active-site gorge of hAChE. Replacement of the benzene ring of the compound by an indole residue should increase the interaction of the ligand with the peripheral anionic site (PAS), thus resulting in increased inhibition of beta-amyloid aggregation) [Homo sapiens]; donecopride (synthesized from donepezil and RS67333, shows a double mechanism of action and good bioavailability. Replacement of the benzene ring of the compound by an indole residue should increase the interaction of the ligand with the peripheral anionic site (PAS), thus resulting in increased inhibition of beta-amyloid aggregation) [Tetronarce californica]; donepezil [Homo sapiens, Tetronarce californica]; ethyl 3-(4-amino-3-chloro-5-iodo-phenyl)-3-oxo-propanoate [Homo sapiens]
Inhibitors (-): ethyl 3-(4-amino-3-iodo-phenyl)-3-oxo-propanoate [Homo sapiens]; ethyl 3-(4-amino-5-chloro-3-iodo-2-methoxy-phenyl)-3-oxo-propanoate [Homo sapiens]; ethyl 3-(4-methoxy-1H-indol-5-yl)-3-oxo-propanoate [Homo sapiens]; galantamine [Homo sapiens, Tetronarce californica]; methyl 4-amino-5-chloro-3-iodo-2-methoxybenzoate [Homo sapiens]; methyl 4-methoxy-1H-indole-5-carboxylate [Homo sapiens]; methyl 7-chloro-4-methoxy-1H-indole-5-carboxylate [Homo sapiens]; development, synthesis, and evaluation of a series of indole derivatives possessing in vitro inhibitory activities against AChE, structure-function analysis, overview [Homo sapiens]; development, synthesis, and evaluation of a series of indole derivatives possessing in vitro inhibitory activities against AChE, structure-function analysis, overview. Crystal structures of complexes of the most promising compounds with Torpedo californica AChE are solved in order to further understand their mode of inhibition [Tetronarce californica]; rivastigmine [Homo sapiens, Tetronarce californica]; tert-butyl 4-[3-(4-amino-3-chloro-5-iodo-phenyl)-3-oxopropyl]piperidine-1-carboxylate [Homo sapiens]; tert-butyl 4-[3-(4-amino-3-iodo-phenyl)-3-oxo-propyl]piperidine-1-carboxylate [Homo sapiens]; tert-butyl 4-[3-(4-amino-5-chloro-3-iodo-2-methoxyphenyl)-3-oxo-propyl]piperidine-1-carboxylate [Homo sapiens]; tert-butyl 4-[3-(4-methoxy-1H-indol-5-yl)-3-oxo-propyl]piperidine-1-carboxylate [Homo sapiens]
IC50: 0.0000133 mM for 3-(1-benzyl-4-piperidyl)-1-(1H-indol-5-yl)propan-1-one (pH 8.0, 25°C) [Tetronarce californica, Homo sapiens]; 0.000016 mM for donecopride (pH 8.0, 25°C) [Homo sapiens]; 0.0000204 mM for 3-(1-benzyl-4-piperidyl)-1-(7-chloro-4-methoxy-1H-indol-5-yl)propan-1-one (pH 8.0, 25°C) [Tetronarce californica, Homo sapiens]; 0.0000288 mM for 1-(7-chloro-1H-indol-5-yl)-3-[1-(cyclohexylmethyl)-4-piperidyl]propan-1-one (pH 8.0, 25°C) [Tetronarce californica, Homo sapiens]; 0.00004 mM for 3-[1-(cyclohexylmethyl)-4-piperidyl]-1-(4-methoxy-1Hindol-5-yl)propan-1-one (pH 8.0, 25°C) [Tetronarce californica, Homo sapiens]; 0.000051 mM for 3-[1-(cyclohexylmethyl)-4-piperidyl]-1-(1H-indol-5-yl)propan-1-one (pH 8.0, 25°C) [Tetronarce californica, Homo sapiens]; 0.00006 mM for donepezil (pH 8.0, 25°C) [Homo sapiens]; 0.0000844 mM for 1-(7-chloro-4-methoxy-1-methyl-indol-5-yl)-3-[1-(cyclohexylmethyl)-4-piperidyl]propan-1-one (pH 8.0, 25°C) [Tetronarce californica, Homo sapiens]; 0.0000914 mM for 1-(7-chloro-4-methoxy-1H-indol-5-yl)-3-[1-(cyclohexylmethyl)-4-piperidyl]propan-1-one (pH 8.0, 25°C) [Tetronarce californica, Homo sapiens]; 0.000094 mM for 3-[1-(cyclopentylmethyl)-4-piperidyl]-1-(1H-indol-5-yl)propan-1-one (pH 8.0, 25°C) [Tetronarce californica, Homo sapiens]; 0.000133 mM for 1-(1-benzylindol-5-yl)-3-[1-(cyclohexylmethyl)-4-piperidyl]propan-1-one (pH 8.0, 25°C) [Tetronarce californica, Homo sapiens]; 0.0002606 mM for 1-(1-benzyl-7-chloro-4-methoxy-indol-5-yl)-3-[1-(cyclohexylmethyl)-4-piperidyl]propan-1-one (pH 8.0, 25°C) [Tetronarce californica, Homo sapiens]; 0.000275 mM for 3-(1-benzyl-4-piperidyl)-1-(7-chloro-4-methoxy-2-trimethylsilyl-1H-indol-5-yl)propan-1-one (pH 8.0, 25°C) [Tetronarce californica, Homo sapiens]; 0.000559 mM for 1-[1-(benzenesulfonyl)-7-chloro-4-methoxy-indol-5-yl]-3-[1-(cyclohexylmethyl)-4-piperidyl]propan-1-one (pH 8.0, 25°C) [Tetronarce californica, Homo sapiens]; 0.000716 mM for 3-(1-butyl-4-piperidyl)-1-(1H-indol-5-yl)propan-1-one (pH 8.0, 25°C) [Tetronarce californica, Homo sapiens]
Source tissue: erythrocyte [Homo sapiens]
pH optimum: 8 (assay at) [Tetronarce californica, Homo sapiens]
Temperature optimum: 25 °C (assay at) [Tetronarce californica, Homo sapiens]
Names used: AChE [Tetronarce californica, Homo sapiens]

Albendin, G.; Arellano, J.M.; Manuel-Vez, M.P.; Sarasquete, C.; Arufe, M.I. Characterization and in vitro sensitivity of cholinesterases of gilthead seabream (Sparus aurata) to organophosphate pesticides (2017), Fish Physiol. Biochem., 43, 455-464 .
Organisms: Sparus aurata
Natural substrates and products: acetylcholine + H2O -> choline + acetate
Substrates and products: acetylthiocholine + H2O -> thiocholine + acetate (i.e. acetyl-beta-(methyl)thiocholine iodide (AbMSCh) as substrate); no activity with butyrylthiocholine
Inhibitors (-): 1,5-bis(4-allyldimethylammoniumphenyl)-pentan-3-one dibromide (i.e. BW284c51, shows inhibition at high substrate concentrations); azinphosmethyl-oxon; dichlorvos; in vitro sensitivity of cholinesterases from gilthead seabream (Sparus aurata) to organophosphate pesticides (OPs), overview. The inhibitory potency of OPs on brain and muscle AChEs based on bimolecular inhibition constants (ki) is in ascending order: omethoate, dichlorvos, azinphosmethyl-oxon; omethoate
KM: Michaelis-Menten kinetics; 0.16 mM for acetylthiocholine (pH 7.4, 25°C, enzyme from brain); 0.24 mM for acetylthiocholine (pH 7.4, 25°C, enzyme from muscle)
Source tissue: brain; AChE is the enzyme present in the brain, whereas in muscle, a typical AChE form is present along with an atypical form of butyrylcholinesterase (BChE, EC 3.1.1.8); muscle; plasma cell (low enzyme level)
pH optimum: 7.4 (assay at)
Temperature optimum: 25 °C (assay at)
Names used: AChE

Larik, F.A.; Shah, M.S.; Saeed, A.; Shah, H.S.; Channar, P.A.; Bolte, M.; Iqbal, J. New cholinesterase inhibitors for Alzheimers disease structure activity relationship, kinetics and molecular docking studies of 1-butanoyl-3-arylthiourea derivatives (2018), Int. J. Biol. Macromol., 116, 144-150 .
Organisms: Homo sapiens
Protein: ACHE (P22303)
Natural substrates and products: acetylcholine + H2O -> choline + acetate
Inhibitors (-): 1-butanoyl-3-(2,6-dimethylphenyl)thiourea; 1-butanoyl-3-(3-methoxyphenyl)thiourea; 1-butanoyl-3-(4-chlorophenyl)thiourea; 1-butanoyl-3-benzylthiourea; structure-activity relationships, kinetics and molecular docking studies of 1-butanoyl-3-arylthiourea derivatives, overview; N-(1,3-thiazol-5-ylcarbamothioyl)butanamide; N-[(2,3-dichlorophenyl)carbamothioyl]butanamide; N-[(2,4,6-trimethylphenyl)carbamothioyl]butanamide; N-[(2,4-dichlorophenyl)carbamothioyl]butanamide; N-[(2,6-dichloro-4-fluorophenyl)carbamothioyl]butanamide; N-[(2-methoxyphenyl)carbamothioyl]butanamide; N-[(3-nitrophenyl)carbamothioyl]butanamide; N-[(4-methoxyphenyl)carbamothioyl]butanamide; N-[(4-methylphenyl)carbamothioyl]butanamide; N-[(4-nitrophenyl)carbamothioyl]butanamide; neostigmine
IC50: 0.00892 mM for 1-butanoyl-3-(2,6-dimethylphenyl)thiourea (pH 7.7, 37°C); 0.0104 mM for N-(1,3-thiazol-5-ylcarbamothioyl)butanamide (pH 7.7, 37°C); 0.0117 mM for 1-butanoyl-3-(4-chlorophenyl)thiourea (pH 7.7, 37°C); 0.0222 mM for neostigmine (pH 7.7, 37°C); 0.0264 mM for N-[(3-nitrophenyl)carbamothioyl]butanamide (pH 7.7, 37°C); 0.0297 mM for N-[(4-nitrophenyl)carbamothioyl]butanamide (pH 7.7, 37°C); 0.0343 mM for 1-butanoyl-3-(3-methoxyphenyl)thiourea (pH 7.7, 37°C); 0.0403 mM for N-[(2,6-dichloro-4-fluorophenyl)carbamothioyl]butanamide (pH 7.7, 37°C); 0.0425 mM for N-[(4-methylphenyl)carbamothioyl]butanamide (pH 7.7, 37°C); 0.0427 mM for N-[(2,4-dichlorophenyl)carbamothioyl]butanamide (pH 7.7, 37°C); 0.0491 mM for N-[(4-methoxyphenyl)carbamothioyl]butanamide (pH 7.7, 37°C); 0.0589 mM for N-[(2,4,6-trimethylphenyl)carbamothioyl]butanamide (pH 7.7, 37°C); 0.0966 mM for N-[(2-methoxyphenyl)carbamothioyl]butanamide (pH 7.7, 37°C); 0.1325 mM for 1-butanoyl-3-benzylthiourea (pH 7.7, 37°C); 0.158 mM for N-[(2,3-dichlorophenyl)carbamothioyl]butanamide (pH 7.7, 37°C)
Names used: AChE

Yan, X.; Tang, J.; dos Santos Passos, C.; Nurisso, A.; Simoes-Pires, C.A.; Ji, M.; Lou, H.; Fan, P. Characterization of lignanamides from hemp (Cannabis sativa L.) seed and their antioxidant and acetylcholinesterase inhibitory activities (2015), J. Agric. Food Chem., 63, 10611-10619 .
Organisms: Tetronarce californica
Protein: ache (P04058) (i.e. Tetronarce californica)
Natural substrates and products: acetylcholine + H2O -> choline + acetate
Substrates and products: acetylthiocholine + H2O -> thiocholine + acetate
Inhibitors (-): (2,3-trans)-3-(3-hydroxy-5-methoxyphenyl)-N-(4-hydroxyphenethyl)-7-((E)-3-[(4-hydroxyphenethyl)amino]-3-oxoprop-1-enyl)-2,3-dihydro-benzo[b][1,4]dioxine-2-carboxamide; 3,3'-demethyl-grossamide (87.37% inhibition at 0.1 mg/ml); 3,3'-demethyl-heliotropamide (62.84% inhibition at 0.1 mg/ml); cannabisin A (47.13% inhibition at 0.1 mg/ml); cannabisin C (42.89% inhibition at 0.1 mg/ml); cannabisin D (13.97% inhibition at 0.1 mg/ml); cannabisin E (11.17% inhibition at 0.1 mg/ml); cannabisin F (47.16% inhibition at 0.1 mg/ml); cannabisin M; cannabisin N (51.99% inhibition at 0.1 mg/ml); cannabisin O; galantamine (89.26% inhibition at 0.1 mg/ml, docking study using the enzyme's crystal structure, PBD ID 1DX6); grossamide (22.42% inhibition at 0.1 mg/ml); acetylcholinesterase inhibitory activities of lignanamides from hemp, Cannabis sativa, seeds, NMR compound structure analysis and structure comparisons, molecular modeling studies on AChE, overview; N-trans-caffeoyltyramine (83.28% inhibition at 0.1 mg/ml); N-trans-feruloyltyramine (13.25% inhibition at 0.1 mg/ml)
IC50: 0.00276 mM for galantamine (pH 7.8, 25°C); 0.0387 mM for 3,3'-demethyl-grossamide (pH 7.8, 25°C); 0.0462 mM for 3,3'-demethyl-heliotropamide (pH 7.8, 25°C); 0.216 mM for N-trans-caffeoyltyramine (pH 7.8, 25°C)
pH optimum: 7.8 (assay at)
Temperature optimum: 37 °C (assay at)
Names used: AChE; TcAChE

Carmany, D.O.; Mach, P.M.; Rizzo, G.M.; Dhummakupt, E.S.; McBride, E.M.; Sekowski, J.W.; Benton, B.; Demond, P.S.; Busch, M.W.; Glaros, T. On-substrate enzymatic reaction to determine acetylcholinesterase activity in whole blood by paper spray mass spectrometry (2018), J. Am. Soc. Mass Spectrom., 29, 2436-2442 .
Organisms: Homo sapiens
Protein: ACHE (P22303)
Natural substrates and products: acetylcholine + H2O -> choline + acetate
Substrates and products: 1,1-dimethyl-4-acetylthiomethylpiperidinium + H2O -> ? (i.e. MATP+, paper spray mass spectrometry is used to monitor the activity of acetylcholinesterase, both in-solution and on modified hydrophobic paper surface. Hydrophobic paper surfaces are prepared using vaporized trichloro(3,3,3-trifluoropropyl)silane. In both approaches, mixtures of diluted human whole blood with and without inhibitor ethyl ((2-[bis(propan-2-yl)amino]ethyl)sulfanyl)(methyl)phosphonate (VX) are mixed with a non-endogenous AChE specific substrate, 1,1-dimethyl-4-acetylthiomethylpiperidinium (MATP+). Formation of the cleaved MATP+ product is monitored over time and compared to MATP+ to determine relative AChE activity. This on-substrate assay is effective at determining AChE activity and identifying the toxicant, while determination of AChE activity in-solution proceeds at a slower rate. Method evaluation, overview); acetylthiocholine + H2O -> thiocholine + acetate
Source tissue: blood
Temperature optimum: 37 °C (assay at)
Names used: AChE

Sari, Y.; Aktas, A.; Taslimi, P.; Goek, Y.; Gulcin, I. Novel N-propylphthalimide- and 4-vinylbenzyl-substituted benzimidazole salts synthesis, characterization, and determination of their metal chelating effects and inhibition profiles against acetylcholinesterase and carbonic anhydrase enzymes (2018), J. Biochem. Mol. Toxicol., 32, e22009.
Organisms: Homo sapiens
Protein: ACHE (P22303)
Natural substrates and products: acetylcholine + H2O -> choline + acetate
Substrates and products: acetylthiocholine + H2O -> thiocholine + acetate (substrate is acetylthiocholine iodide, activity detection using 5,5'-dithio-bis(2-nitrobenzoic acid) colorimetric assay and measurement of the absorbance at 412 nm)
Inhibitors (-): 1,3-bis(4-vinylbenzyl)benzylbenzimidazolium; 1,3-bis(N-propylphthalimide)benzylbenzimidazolium; 1-(4-vinylbenzyl)-3-(2,4,6-trimethylbenzyl)benzylbenzimidazolium; 1-(4-vinylbenzyl)-3-(2-methylbenzyl)benzimidazolium; 1-(4-vinylbenzyl)-3-(4-methylbenzyl)benzimidazolium; 1-(4-vinylbenzyl)-3-benzylbenzimidazolium; 1-(4-vinylbenzyl)-3-methylbenzimidazolium; 1-(4-vinylbenzyl)benzimidazole; 1-(N-propylphthalimide)-3-(2,4,6-trimethylbenzyl)benzylbenzimidazolium; 1-(N-propylphthalimide)-3-(3-methylbenzyl)benzimidazolium; 1-(N-propylphthalimide)-3-(4-methylbenzyl)benzimidazolium; 1-(N-propylphthalimide)-3-naphthalenemethylbenzimidazolium; 1-(N-propylphthalimide)benzoimidazole; development and synthesis of N-propylphthalimide- and 4-vinylbenzyl-substituted benzimidazole salts as inhibitors of acetylcholinesterase, structure-activity relationships, overview. Determination of Fe2+ chelating capacities of the compounds; tacrine
Ki: 0.000019 mM for 1-(N-propylphthalimide)-3-naphthalenemethylbenzimidazolium (pH 8.0, 37°C); 0.0000289 mM for 1-(N-propylphthalimide)-3-(3-methylbenzyl)benzimidazolium (pH 8.0, 37°C); 0.0000325 mM for 1,3-bis(N-propylphthalimide)benzylbenzimidazolium (pH 8.0, 37°C); 0.0000335 mM for 1,3-bis(4-vinylbenzyl)benzylbenzimidazolium (pH 8.0, 37°C); 0.0000416 mM for 1-(N-propylphthalimide)benzoimidazole (pH 8.0, 37°C); 0.0000461 mM for 1-(4-vinylbenzyl)-3-benzylbenzimidazolium (pH 8.0, 37°C); 0.0000476 mM for 1-(4-vinylbenzyl)-3-methylbenzimidazolium (pH 8.0, 37°C); 0.0000494 mM for 1-(N-propylphthalimide)-3-(4-methylbenzyl)benzimidazolium (pH 8.0, 37°C); 0.0000508 mM for 1-(4-vinylbenzyl)-3-(4-methylbenzyl)benzimidazolium (pH 8.0, 37°C); 0.0000564 mM for 1-(4-vinylbenzyl)-3-(2,4,6-trimethylbenzyl)benzylbenzimidazolium (pH 8.0, 37°C); 0.0000672 mM for 1-(4-vinylbenzyl)benzimidazole (pH 8.0, 37°C); 0.0000726 mM for 1-(4-vinylbenzyl)-3-(2-methylbenzyl)benzimidazolium (pH 8.0, 37°C); 0.0000763 mM for 1-(N-propylphthalimide)-3-(2,4,6-trimethylbenzyl)benzylbenzimidazolium (pH 8.0, 37°C); 0.0001746 mM for tacrine (pH 8.0, 37°C)
IC50: 0.0000318 mM for 1-(N-propylphthalimide)-3-(3-methylbenzyl)benzimidazolium (pH 8.0, 37°C); 0.0000348 mM for 1,3-bis(N-propylphthalimide)benzylbenzimidazolium (pH 8.0, 37°C); 0.0000454 mM for 1-(4-vinylbenzyl)-3-methylbenzimidazolium (pH 8.0, 37°C); 0.0000561 mM for 1-(N-propylphthalimide)-3-naphthalenemethylbenzimidazolium (pH 8.0, 37°C); 0.0000604 mM for 1,3-bis(4-vinylbenzyl)benzylbenzimidazolium (pH 8.0, 37°C); 0.0000621 mM for 1-(N-propylphthalimide)-3-(2,4,6-trimethylbenzyl)benzylbenzimidazolium (pH 8.0, 37°C); 0.0000688 mM for 1-(N-propylphthalimide)-3-(4-methylbenzyl)benzimidazolium (pH 8.0, 37°C); 0.0000739 mM for 1-(4-vinylbenzyl)-3-(4-methylbenzyl)benzimidazolium (pH 8.0, 37°C); 0.0000739 mM for 1-(4-vinylbenzyl)-3-benzylbenzimidazolium (pH 8.0, 37°C); 0.0000755 mM for 1-(4-vinylbenzyl)-3-(2,4,6-trimethylbenzyl)benzylbenzimidazolium (pH 8.0, 37°C); 0.0000832 mM for 1-(4-vinylbenzyl)-3-(2-methylbenzyl)benzimidazolium (pH 8.0, 37°C); 0.0000883 mM for 1-(N-propylphthalimide)benzoimidazole (pH 8.0, 37°C); 0.0001178 mM for 1-(4-vinylbenzyl)benzimidazole (pH 8.0, 37°C); 0.0002044 mM for tacrine (pH 8.0, 37°C)
pH optimum: 8 (assay at)
Temperature optimum: 37 °C (assay at)

Ferre, D.M.; Lentini, V.R.; Romano, R.R.; Luduena, H.R.; Jotallan, P.J.; Gorla, N.B.M. Reference values for acetyl and butyrylcholinesterases in cattle under actual management conditions, hepatic and renal function by application of chlorpyrifos (2018), J. Environ. Sci. Health B, 53, 191-198 .
Organisms: Bos taurus
Protein: ACHE (P23795) (Aberdeen Angus beef cattle and crossbred steers, meat steers)
Natural substrates and products: acetylthiocholine + H2O -> thiocholine + acetate
Inhibitors (-): acetylthiocholine (the enzyme AChE is inhibited by high concentrations of substrate); chlorpyrifos (an anti-cholinesterase organophosphate insecticide used in the production of food derived from animal, fruit and horticultural origin. The therapeutic treatment of castrated male bovines treated with chlorpyrifos, applied by pour-on according to the manufacturer's instructions, does not cause changes in the variables evaluated, i.e. total proteins, liver enzymes, urea, and creatinine)
Function: physiological function (acetylcholinesterase (AChE) is mainly present in erythrocytes, typically hydrolyzes acetylthiocholine (ATC) and is inhibited by excessive substrate. In cattle, 90% of cholinesterase enzyme activity is represented by AChE in erythrocytes with very low plasma BChE values)
Source tissue: erythrocyte
pH optimum: 7.4 (assay at)
Temperature optimum: 30 °C (assay at)
Names used: acetylcholinesterase; AChE

BRENDA reference 751211
Organisms: Homo sapiens
Protein: ACHE (P22303)
Natural substrates and products: acetylcholine + H2O -> choline + acetate
Substrates and products: 2,6-dichlorophenolindophenol acetate + H2O -> 2,6-dichlorophenolindophenol + acetate (2,6-dichlorophenolindophenol acetate computational molecular docking study using the enzyme's crystal structure, PDB ID 4YE7); acetylthiocholine + H2O -> thiocholine + acetate (substrate is acetylthiocholine iodide); the acetylcholinesterase (AChE) enzyme activity is detected using the 5,5'-dithio-bis(2-nitrobenzoic acid)-based colorimetric assay with measurement of the absorbance at 412 nm. 2,6-Dichloroindophenol acetate is performed as a chromogenic substrate also suitable for AChE activity examination
Inhibitors (-): 2,6-dichlorophenolindophenol (causes substrate inhibition at concentrations above 0.25 mM); acetylthiocholine (substrate inhibition at high concentrations)
KM: 0.038 mM for 2,6-dichlorophenolindophenol (recombinant enzyme, pH and temperature not specified in the publication); 0.18 mM for acetylthiocholine (recombinant enzyme, pH and temperature not specified in the publication)
Source tissue: commercial preparation (recombinant enzyme expressed in HEK-293 cells)
Cloning: gene ACHE, recombinant expression in HEK-293 cells
Names used: AChE

Caliandro, R.; Pesaresi, A.; Cariati, L.; Procopio, A.; Oliverio, M.; Lamba, D. Kinetic and structural studies on the interactions of Torpedo californica acetylcholinesterase with two donepezil-like rigid analogues (2018), J. Enzyme Inhib. Med. Chem., 33, 794-803 .
Organisms: Tetronarce californica
Protein: ache (P04058) (i.e. Tetronarce californica)
Natural substrates and products: acetylcholine + H2O -> choline + acetate
Substrates and products: acetylthiocholine + H2O -> thiocholine + acetate
Inhibitors (-): (2E)-2-[(1-benzylpiperidin-4-yl)methylidene]-5,6-dimethoxy-2,3-dihydro-1H-inden-1-one (a rigid DNP-like analogue compound, shows mixed-type inhibition); (2E)-2-[(1-benzylpiperidin-4-yl)methylidene]-5-methoxy-2,3-dihydro-1H-inden-1-one (a rigid DNP-like analogue compound, shows mixed-type inhibition); donepezil; the DNP rigidification results in a likely entropy-enthalpy compensation with solvation effects contributing primarily to AChE binding affinity. Detailed kinetic study and inhibition mechanism of 1 and 2 with Torpedo californica AChE (TcAChE), enzyme-ligands crystal structure (PDB ID 5E4T) analysis, molecular docking study, overview
Ki: 0.00001112 mM for (2E)-2-[(1-benzylpiperidin-4-yl)methylidene]-5,6-dimethoxy-2,3-dihydro-1H-inden-1-one (pH 7.0, 22°C); 0.00002986 mM for (2E)-2-[(1-benzylpiperidin-4-yl)methylidene]-5-methoxy-2,3-dihydro-1H-inden-1-one (pH 7.0, 22°C)
pH optimum: 7 (assay at)
Temperature optimum: 22 °C (assay at room temperature)
Crystal structure: enzyme in complex with inhibitors (2E)-2-[(1-benzylpiperidin-4-yl)methylidene]-5,6-dimethoxy-2,3-dihydro-1H-inden-1-one and (2E)-2-[(1-benzylpiperidin-4-yl)methylidene]-5-methoxy-2,3-dihydro-1H-inden-1-one, ligands dissolved in 100 mM DMSO, soaking of native crystals at 4°C for 24 h, in a solution containing 2 mM (2E)-2-[(1-benzylpiperidin-4-yl)methylidene]-5,6-dimethoxy-2,3-dihydro-1H-inden-1-one or (2E)-2-[(1-benzylpiperidin-4-yl)methylidene]-5-methoxy-2,3-dihydro-1H-inden-1-one, 30% PEG 200, 8% DMSO, and 100 mM MES at pH 6.2, X-ray diffraction structure determination and analysis at 2.17.A and 2.25 A resolution, respectively
Purification: enzyme by affinity chromatography on a mono-(aminocaproyl)-p-aminophenyltrimethylammonium-containing resin
Application: drug development (the simplified DNP derivatives may represent structural templates for the design of lead compounds for a more effective therapeutic strategy against Alzheimer's disease by foreseeing a dual AChE and BACE-1 inhibitory activity)
Names used: AChE; TcAChE

BRENDA reference 751268
Organisms: Plutella xylostella
Protein: ace (Q8MZL2)
Natural substrates and products: acetylcholine + H2O -> choline + acetate
Substrates and products: acetylthiocholine + H2O -> thiocholine + acetate
Inhibitors (-): methamidophos; the recombinant enzyme is sensitive to inhibition by methamidophos and pirimicarb, the calculated IC50 values of the two pesticides are 0.357 and 0.888 mg/l, respectively, and the calculated IC70 values are 0.521 and 0.839 mg/l, respectively; pirimicarb
Ki: inhibition kinetics
Specific activity: 448.3 µmol/min/mg (purified recombinant enzyme, pH and temperature not specified in the publication)
Subunits: x * 67000, recombinant enzyme, SDS-PAGE
Cloning: gene ace, DNA and amino acid sequence determination and analysis, no polyadenylation signal (AATAAA) was found within the 3'-UTR, although a 14-bp span of poly (A) nucleotides is detected at its end, sequence comparisons, subcloning in Escherichia coli strain JM109, recombinant overexpression of enzyme AChE2 in Pichia pastoris strain GS115 using the methanol-inducible AOX1 promoter
Purification: recombinant enzyme AChE2 12.1fold from Pichia pastoris strain GS115 by ammonium sulfate fractionation, procainamide affinity chromatography
Names used: ACE; acetylcholinesterase 2; AChE2

Zorbaz, T.; Malinak, D.; Marakovic, N.; Macek Hrvat, N.; Zandona, A.; Novotny, M.; Skarka, A.; Andrys, R.; Benkova, M.; Soukup, O.; Katalinic, M.; Kuca, K.; Kovarik, Z.; Musilek, K. Pyridinium oximes with ortho-positioned chlorine moiety exhibit improved physicochemical properties and efficient reactivation of human acetylcholinesterase inhibited by several nerve agents (2018), J. Med. Chem., 61, 10753-10766 .
Organisms: Homo sapiens
Protein: ACHE (P22303)
Natural substrates and products: acetylcholine + H2O -> choline + acetate
Substrates and products: acetylthiocholine + H2O -> thiocholine + acetate (substrate is acetylthiocholine iodide, activity detection using 5,5'-dithio-bis(2-nitrobenzoic acid) colorimetric assay and measurement of the absorbance at 412 nm)
Inhibitors (-): (E)-1-(4-carbamoylpyridinium)-4-(4-hydroxyiminomethylpyridinium)but-2-ene; 1-(4-hydroxyiminomethylpyridinium)-4-(4-carbamoylpyridinium)butane; 1-(4-hydroxyiminomethylpyridinium)-4-(4-carbamoylpyridinium)propane; 4-carbamoyl-1-(3-(3-chloro-4-[(hydroxyimino)methyl]-pyridinium-1-yl)propyl)pyridinium; 4-carbamoyl-1-(4-(3,5-dichloro-4-[(hydroxyimino)methyl]-pyridinium-1-yl)butyl)pyridinium; 4-carbamoyl-1-(4-(3,5-dichloro-4-[(hydroxyimino)methyl]-pyridinium-1-yl)propyl)pyridinium; 4-carbamoyl-1-(4-(3-chloro-4-[(hydroxyimino)methyl]-pyridinium-1-yl)butyl)pyridinium; 4-carbamoyl-1-[(2E)-4-(3,5-dichloro-4-[(hydroxyimino)methyl]-pyridinium-1-yl)but-2-en-1-yl]pyridinium; 4-carbamoyl-1-[(2E)-4-(3-chloro-4-[(hydroxyimino)methyl]-pyridinium-1-yl)but-2-en-1-yl]pyridinium; asoxime; cyclosarin (superposition of model complexes between cyclosarin-AChE conjugate (from PDB ID 5FPP) and oxime 1-(4-hydroxyiminomethylpyridinium)-4-(4-carbamoylpyridinium)propane dibromide, 4-carbamoyl-1-(3-(3-chloro-4-[(hydroxyimino)methyl]-pyridinium-1-yl)propyl)pyridinium dibromide, and 4-carbamoyl-1-(4-(3,5-dichloro-4-[(hydroxyimino)methyl]-pyridinium-1-yl)propyl)pyridinium dibromide); pyridinium oximes with ortho-positioned chlorine moiety provide efficient reactivation of human acetylcholinesterase inhibited by several nerve agents, overview. The most potent is the dichlorinated analogue of oxime 1-(4-hydroxyiminomethylpyridinium)-4-(4-carbamoylpyridinium)propane dibromide with significantly improved ability to reactivate the conjugated enzyme due to improved binding affinity and molecular recognition. Among the standard oximes, trimedoxime (TMB-4) is the superior reactivator of tabun-inhibited AChE, but it is also the most toxic, which prevents its use in therapy, while asoxime (HI-6) has no reactivation potency (below 20%). Reversible inhibition of recombinant human AChE and purified human plasma butyrylcholinesterase (BChE, EC 3.1.1.8) with oximes. The parent compounds and the commercial standards pralidoxime and asoxime are predicted to have minimal CNS penetrability. 1-(4-hydroxyiminomethylpyridinium)-4-(4-carbamoylpyridinium)propane dibromide, 1-(4-hydroxyiminomethylpyridinium)-4-(4-carbamoylpyridinium)butane dibromide, and (E)-1-(4-carbamoylpyridinium)-4-(4-hydroxyiminomethylpyridinium)but-2-ene dibromide oximes show low cytotoxic potential in different cell lines, fibroblasts and hepatic, kidney, blood, and ovary cells; O-ethyl S-[2-(diisopropylamino)ethyl]methylphosphonothioate (VX); pralidoxime; sarin; Tabun (i.e. N,N-dimethylamido-O-ethyl cyanophosphate, superposition of model complexes between tabun-AChE conjugate (from PDB IDs 2JEZ, 3DL4, and 2JF0) and oxime 1-(4-hydroxyiminomethylpyridinium)-4-(4-carbamoylpyridinium)propane dibromide, 4-carbamoyl-1-(3-(3-chloro-4-[(hydroxyimino)methyl]-pyridinium-1-yl)propyl)pyridinium dibromide, and 4-carbamoyl-1-(4-(3,5-dichloro-4-[(hydroxyimino)methyl]-pyridinium-1-yl)propyl)pyridinium dibromide); trimedoxime
Ki: 0.012 mM for 4-carbamoyl-1-(4-(3,5-dichloro-4-[(hydroxyimino)methyl]-pyridinium-1-yl)butyl)pyridinium (pH 7.4, 25°C); 0.021 mM for 4-carbamoyl-1-(4-(3,5-dichloro-4-[(hydroxyimino)methyl]-pyridinium-1-yl)propyl)pyridinium (pH 7.4, 25°C); 0.022 mM for 4-carbamoyl-1-[(2E)-4-(3,5-dichloro-4-[(hydroxyimino)methyl]-pyridinium-1-yl)but-2-en-1-yl]pyridinium (pH 7.4, 25°C); 0.024 mM for 4-carbamoyl-1-[(2E)-4-(3-chloro-4-[(hydroxyimino)methyl]-pyridinium-1-yl)but-2-en-1-yl]pyridinium (pH 7.4, 25°C); 0.025 mM for asoxime (pH 7.4, 25°C); 0.036 mM for 4-carbamoyl-1-(4-(3-chloro-4-[(hydroxyimino)methyl]-pyridinium-1-yl)butyl)pyridinium (pH 7.4, 25°C); 0.042 mM for 4-carbamoyl-1-(3-(3-chloro-4-[(hydroxyimino)methyl]-pyridinium-1-yl)propyl)pyridinium (pH 7.4, 25°C); 0.18 mM for pralidoxime (pH 7.4, 25°C)
Source tissue: brain; SH-SY5Y cell (neuroblastoma-derived cell line)
pH optimum: 7.4 (assay at)
Temperature optimum: 25 °C (assay at)
Names used: AChE